MNXR163143: Transport of TyrGlu, Extracellular

Reaction: PMF (MNXM01) [side 1] + Tyrosyl-Glutamate (MNXM744964) [side 1] = PMF (MNXM01) [side 2] + Tyrosyl-Glutamate (MNXM744964) [side 2]
Mass and charge balanced. Transport between compartments.

The same reaction in each source database:
- BiGG TYRGLUt (Transport of TyrGlu, Extracellular): H+ [cytosol] + Tyrosyl-Glutamate [cytosol] = H+ [extracellular] + Tyrosyl-Glutamate [extracellular]
- VMH TYRGLUt: h [extracellular] + Tyrosyl-Glutamate [extracellular] => h [cytosol] + Tyrosyl-Glutamate [cytosol]
